AXIN1-GID8-GSK3B complex
Homo sapiens, CORUM

GID8 (TWA1) is a regulator of the Wnt pathway promoting colorectal tumorigenesis by facilitating beta-catenin nuclear retention.Data indicate that in the absence of Wnt signal, GID8 is targeted by the Axin complex for ubiquitination and degradation.

Functions: cytoplasm; canonical Wnt signaling pathway
Disease: GID8 (TWA1) is significantly upregulated in human CRC tissues and correlates with a poor prognosis for CRC patients.
Cell line: HEK-293 cells
Purification: coimmunoprecipitation; cosedimentation through density gradient
Reference: PMID 28829046

Subunits (3):
- GID8 (GID complex subunit 8 homolog): Glucose-induced degradation protein 8 homolog
- AXIN1 (axin 1): Axin-1
- GSK3B (glycogen synthase kinase 3 beta): Glycogen synthase kinase-3 beta
